MNXR202135: reaction in the MetaNetX namespace

Reaction: UMP (MNXM1104823) [side 1] + AMP (MNXM728294) [side 2] = UMP (MNXM1104823) [side 2] + AMP (MNXM728294) [side 1]
Mass and charge balanced. Transport between compartments.
Compounds:
- UMP (MNXM1104823; chebi:57865), C9H11N2O9P, charge -2, SMILES O=C1C=CN([C@@H]2O[C@H](COP(=O)([O-])[O-])[C@@H](O)[C@H]2O)C(=O)N1
- AMP (MNXM728294; chebi:456215), C10H12N5O7P, charge -2, SMILES NC1=NC=NC2=C1N=CN2[C@@H]1O[C@H](COP(=O)([O-])[O-])[C@@H](O)[C@H]1O

The same reaction in each source database:
- Rhea 74623: UMP(out) + AMP(in) = UMP(in) + AMP(out)
